Reaction: NADH + H(+) + cyclohexan-1,2-dione = 2-hydroxycyclohexan-1-one + NAD(+)
Mass and charge balanced.
Compounds:
- NADH (MNXM10; chebi:57945), C21H27N7O14P2, charge -2, SMILES NC(=O)C1=CN([C@@H]2O[C@H](COP(=O)([O-])OP(=O)([O-])OC[C@H]3O[C@@H](N4C=NC5=C4N=CN=C5N)[C@H](O)[C@@H]3O)[C@@H](O)[C@H]2O)C=CC1
- H(+) (MNXM1; mnx:PROTON), H, charge 1, SMILES [H+]
- cyclohexan-1,2-dione (MNXM3244; chebi:41674), C6H8O2, charge 0, SMILES O=C1CCCCC1=O
- 2-hydroxycyclohexan-1-one (MNXM1523; chebi:17878), C6H10O2, charge 0, SMILES O=C1CCCCC1O
- NAD(+) (MNXM8; chebi:57540), C21H26N7O14P2, charge -1, SMILES NC(=O)C1=CC=C[N+]([C@@H]2O[C@H](COP(=O)([O-])OP(=O)([O-])OC[C@H]3O[C@@H](N4C=NC5=C4N=CN=C5N)[C@H](O)[C@@H]3O)[C@@H](O)[C@H]2O)=C1

The same reaction in each source database:
- KEGG: 2-Hydroxycyclohexan-1-one + NAD+ <=> Cyclohexane-1,2-dione + NADH + H+
- ModelSEED: NAD + 2-Hydroxycyclohexan-1-one = NADH + H+ + Cyclohexan-1,2-dione

Names: 2-hydroxycyclohexan-1-one:NAD+ oxidoreductase; R03278; trans-Cyclohexane-1,2-diol:NAD+ 1-oxidoreductase; cyclohexane-1,2-diol dehydrogenase
EC numbers: 1.1.1.174 (cyclohexane-1,2-diol dehydrogenase)
Source identifiers: KEGG R03278, ModelSEED rxn02347
MetaNetX MNXR108071
